methylenetetrahydrofolate dehydrogenase (NADP+)
EC 1.5.1.5
Class: Oxidoreductases > Acting on the CH-NH group of donors > With NAD+ or NADP+ as acceptor
Systematic name: 5,10-methylenetetrahydrofolate:NADP+ oxidoreductase
Also called: N5,N10-methylenetetrahydrofolate dehydrogenase; 5,10-methylenetetrahydrofolate:NADP oxidoreductase; 5,10-methylenetetrahydrofolate dehydrogenase; methylenetetrahydrofolate dehydrogenase; methylenetetrahydrofolate dehydrogenase (NADP)

[Reaction]
* 5,10-methylenetetrahydrofolate + NADP+ = 5,10-methenyltetrahydrofolate + NADPH + H+

[Reactions in KEGG]
* 5,10-Methylenetetrahydrofolate + NADP+ <=> 5,10-Methenyltetrahydrofolate + NADPH (R01220)

[Substrates]
* 5,10-methylenetetrahydrofolate; NADP+

[Products]
* 5,10-methenyltetrahydrofolate; NADPH; H+

[Pathways]
* One carbon pool by folate (map00670)
* Carbon fixation pathways in prokaryotes (map00720)
* Metabolic pathways (map01100)
* Microbial metabolism in diverse environments (map01120)

[Comment]
* In eukaryotes, occurs as a trifunctional enzyme also having methenyltetrahydrofolate cyclohydrolase (EC 3.5.4.9) and formate---tetrahydrofolate ligase (EC 6.3.4.3) activity. In some prokaryotes occurs as a bifunctional enzyme also having methenyltetrahydrofolate cyclohydrolase activity (EC 3.5.4.9).

[Orthologs]
* methylenetetrahydrofolate dehydrogenase (NADP+) / methenyltetrahydrofolate cyclohydrolase / formyltetrahydrofolate synthetase (MTHFD, K00288): human MTHFD1; budding yeast MIS1, ADE3
* methylenetetrahydrofolate/methylenetetrahydromethanopterin dehydrogenase (NADP+) (mtdA, K00300)
* methylenetetrahydrofolate dehydrogenase (NADP+) / methenyltetrahydrofolate cyclohydrolase (folD, K01491): Arabidopsis AT2G38660, AT3G12290, AT4G00600, EMB3127; E. coli folD

[History]
* EC 1.5.1.5 created 1961

[References]
* HATEFI Y et al. Hydroxymethyl tetrahydrofolic dehydrogenase. J Biol Chem 227:637-47 (1957) PMID:13462986
* OSBORN MJ and HUENNEKENS FM. Participation of anhydroleucovorin in the hydroxymethyl tetrahydrofolic dehydrogenase system. Biochim Biophys Acta 26:646-7 (1957) PMID:13499428
* RAMASASTRI BV and BLAKLEY RL. 5,10-Methylenetetrahydrofolic dehydrogenase from bakers' yeast. I. Partial purification and some properties. J Biol Chem 237:1982-8 (1962) PMID:14490085
* Yeh YC and Greenberg DM. Purification and properties of N5, N10-Methylenetetra-hydrofolate dehydrogenase of calf thymus. Biochim Biophys Acta 105:279-91 (1965) PMID:4379024
